long-chain-acyl-CoA dehydrogenase
Rhea reaction RHEA:17721

Enzyme classification: EC 1.3.8.8, long-chain-acyl-CoA dehydrogenase
Equation: a long-chain 2,3-saturated fatty acyl-CoA + oxidized [electron-transfer flavoprotein] + H(+) = a long-chain (2E)-enoyl-CoA + reduced [electron-transfer flavoprotein]
Left side:
- a long-chain 2,3-saturated fatty acyl-CoA [long-chain 3-substituted propanoyl-CoA(4−)]: CHEBI:83721; formula C24H35N7O17P3SR, charge -4; SMILES *CCC(=O)SCCNC(=O)CCNC(=O)[C@H](O)C(C)(C)COP(=O)([O-])OP(=O)([O-])OC[C@H]1O[C@@H](n2cnc3c(N)ncnc32)[C@H](O)[C@@H]1OP(=O)([O-])[O-]
- oxidized [electron-transfer flavoprotein]: GENERIC:10685; reactive part FAD (CHEBI:57692)
- H(+) [hydron]: CHEBI:15378; formula H, charge 1; SMILES [H+]
Right side:
- a long-chain (2E)-enoyl-CoA [long-chain 2,3-trans-enoyl CoA(4−)]: CHEBI:83727; formula C24H33N7O17P3SR, charge -4; SMILES */C=C/C(=O)SCCNC(=O)CCNC(=O)[C@H](O)C(C)(C)COP(=O)([O-])OP(=O)([O-])OC[C@H]1O[C@@H](n2cnc3c(N)ncnc32)[C@H](O)[C@@H]1OP(=O)([O-])[O-]
- reduced [electron-transfer flavoprotein]: GENERIC:10686; reactive part FADH2 (CHEBI:58307)
Reaction SMILES (left to right): *CCC(=O)SCCNC(=O)CCNC(=O)[C@H](O)C(C)(C)COP(=O)([O-])OP(=O)([O-])OC[C@H]1O[C@@H](N2C=NC3=C2N=CN=C3N)[C@H](O)[C@@H]1OP(=O)([O-])[O-].CC1=CC2=C(C=C1C)N(C[C@H](O)[C@H](O)[C@H](O)COP(=O)([O-])OP(=O)([O-])OC[C@H]1O[C@@H](N3C=NC4=C3N=CN=C4N)[C@H](O)[C@@H]1O)C1=NC(=O)[N-]C(=O)C1=N2.[H+]>>*/C=C/C(=O)SCCNC(=O)CCNC(=O)[C@H](O)C(C)(C)COP(=O)([O-])OP(=O)([O-])OC[C@H]1O[C@@H](N2C=NC3=C2N=CN=C3N)[C@H](O)[C@@H]1OP(=O)([O-])[O-].CC1=CC2=C(C=C1C)N(C[C@H](O)[C@H](O)[C@H](O)COP(=O)([O-])OP(=O)([O-])OC[C@H]1O[C@@H](N3C=NC4=C3N=CN=C4N)[C@H](O)[C@@H]1O)C1=C(N2)C(=O)NC(=O)N1
Status: approved, chemically balanced.
Gene Ontology function: GO:0004466 long-chain fatty acyl-CoA dehydrogenase activity
Cross-references: MetaCyc LONG-CHAIN-ACYL-COA-DEHYDROGENASE-RXN; KEGG R00392
Specific form of: a 2,3-saturated acyl-CoA + oxidized [electron-transfer flavoprotein] + H(+) = a (2E)-enoyl-CoA + reduced [electron-transfer flavoprotein] (RHEA:44704)
General form of 29 reaction(s):
- oxidized [electron-transfer flavoprotein] + hexadecanoyl-CoA + H(+) = (2E)-hexadecenoyl-CoA + reduced [electron-transfer flavoprotein] (RHEA:43448)
- docosanoyl-CoA + oxidized [electron-transfer flavoprotein] + H(+) = (2E)-docosenoyl-CoA + reduced [electron-transfer flavoprotein] (RHEA:47228)
- eicosanoyl-CoA + oxidized [electron-transfer flavoprotein] + H(+) = (2E)-eicosenoyl-CoA + reduced [electron-transfer flavoprotein] (RHEA:47236)
- octadecanoyl-CoA + oxidized [electron-transfer flavoprotein] + H(+) = (2E)-octadecenoyl-CoA + reduced [electron-transfer flavoprotein] (RHEA:47240)
- oxidized [electron-transfer flavoprotein] + (9Z)-octadecenoyl-CoA + H(+) = (2E,9Z)-octadecadienoyl-CoA + reduced [electron-transfer flavoprotein] (RHEA:47300)
- (9Z)-hexadecenoyl-CoA + oxidized [electron-transfer flavoprotein] + H(+) = (2E,9Z)-hexadecadienoyl-CoA + reduced [electron-transfer flavoprotein] (RHEA:47304)
- tetradecanoyl-CoA + oxidized [electron-transfer flavoprotein] + H(+) = (2E)-tetradecenoyl-CoA + reduced [electron-transfer flavoprotein] (RHEA:47316)
- (7Z)-hexadecenoyl-CoA + oxidized [electron-transfer flavoprotein] + H(+) = (2E,7Z)-hexadecadienoyl-CoA + reduced [electron-transfer flavoprotein] (RHEA:47432)
- (5Z)-tetradecenoyl-CoA + oxidized [electron-transfer flavoprotein] + H(+) = (2E,5Z)-tetradecadienoyl-CoA + reduced [electron-transfer flavoprotein] (RHEA:47448)
- (9Z,12Z)-octadecadienoyl-CoA + oxidized [electron-transfer flavoprotein] + H(+) = (2E,9Z,12Z)-octadecatrienoyl-CoA + reduced [electron-transfer flavoprotein] (RHEA:48188)
- (7Z)-tetradecenoyl-CoA + oxidized [electron-transfer flavoprotein] + H(+) = (2E,7Z)-tetradecadienoyl-CoA + reduced [electron-transfer flavoprotein] (RHEA:82939)
- (11Z)-octadecenoyl-CoA + oxidized [electron-transfer flavoprotein] + H(+) = (2E,11Z)-octadecadienoyl-CoA + reduced [electron-transfer flavoprotein] (RHEA:83023)
- (11Z)-eicosenoyl-CoA + oxidized [electron-transfer flavoprotein] + H(+) = (2E,11Z)-eicosadienoyl-CoA + reduced [electron-transfer flavoprotein] (RHEA:83055)
- (6Z)-hexadecenoyl-CoA + oxidized [electron-transfer flavoprotein] + H(+) = (2E,6Z)-hexadecadienoyl-CoA + reduced [electron-transfer flavoprotein] (RHEA:83155)
- (4Z)-tetradecenoyl-CoA + oxidized [electron-transfer flavoprotein] + H(+) = (2E,4Z)-tetradecadienoyl-CoA + reduced [electron-transfer flavoprotein] (RHEA:83159)
- (6Z)-octadecenoyl-CoA + oxidized [electron-transfer flavoprotein] + H(+) = (2E,6Z)-octadecadienoyl-CoA + reduced [electron-transfer flavoprotein] (RHEA:83207)
- (4Z)-hexadecenoyl-CoA + oxidized [electron-transfer flavoprotein] + H(+) = (2E,4Z)-hexadecadienoyl-CoA + reduced [electron-transfer flavoprotein] (RHEA:83223)
- (9Z)-eicosenoyl-CoA + oxidized [electron-transfer flavoprotein] + H(+) = (2E,9Z)-eicosadienoyl-CoA + reduced [electron-transfer flavoprotein] (RHEA:83335)
- (7Z)-octadecenoyl-CoA + oxidized [electron-transfer flavoprotein] + H(+) = (2E,7Z)-octadecadienoyl-CoA + reduced [electron-transfer flavoprotein] (RHEA:83371)
- (5Z)-hexadecenoyl-CoA + oxidized [electron-transfer flavoprotein] + H(+) = (2E,5Z)-hexadecadienoyl-CoA + reduced [electron-transfer flavoprotein] (RHEA:83387)
- (7Z,10Z)-hexadecadienoyl-CoA + oxidized [electron-transfer flavoprotein] + H(+) = (2E,7Z,10Z)-hexadecatrienoyl-CoA + reduced [electron-transfer flavoprotein] (RHEA:84463)
- (5Z,8Z)-tetradecadienoyl-CoA + oxidized [electron-transfer flavoprotein] + H(+) = (2E,5Z,8Z)-tetradecatrienoyl-CoA + reduced [electron-transfer flavoprotein] (RHEA:84467)
- (9Z,12Z,15Z)-octadecatrienoyl-CoA + oxidized [electron-transfer flavoprotein] + H(+) = (2E,9Z,12Z,15Z)-octadecatetraenoyl-CoA + reduced [electron-transfer flavoprotein] (RHEA:84595)
- (7Z,10Z,13Z)-hexadecatrienoyl-CoA + oxidized [electron-transfer flavoprotein] + H(+) = (2E,7Z,10Z,13Z)-hexadecatetraenoyl-CoA + reduced [electron-transfer flavoprotein] (RHEA:84599)
- (5Z,8Z,11Z)-tetradecatrienoyl-CoA + oxidized [electron-transfer flavoprotein] + H(+) = (2E,5Z,8Z,11Z)-tetradecatetraenoyl-CoA + reduced [electron-transfer flavoprotein] (RHEA:84603)
- (6Z,9Z,12Z)-octadecatrienoyl-CoA + oxidized [electron-transfer flavoprotein] + H(+) = (2E,6Z,9Z,12Z)-octadecatetraenoyl-CoA + reduced [electron-transfer flavoprotein] (RHEA:84619)
- (4Z,7Z,10Z)-hexadecatrienoyl-CoA + oxidized [electron-transfer flavoprotein] + H(+) = (2E,4Z,7Z,10Z)-hexadecatetraenoyl-CoA + reduced [electron-transfer flavoprotein] (RHEA:84623)
- (6Z,9Z,12Z,15Z)-octadecatetraenoyl-CoA + oxidized [electron-transfer flavoprotein] + H(+) = (2E,6Z,9Z,12Z,15Z)-octadecapentaenoyl-CoA + reduced [electron-transfer flavoprotein] (RHEA:85107)
- (4Z,7Z,10Z,13Z)-hexadecatetraenoyl-CoA + oxidized [electron-transfer flavoprotein] + H(+) = (2E,4Z,7Z,10Z,13Z)-hexadecapentaenoyl-CoA + reduced [electron-transfer flavoprotein] (RHEA:85123)

Enzymes curated in Swiss-Prot (26 proteins, 16 organisms):
- Homo sapiens (Human): ACADL, Long-chain specific acyl-CoA dehydrogenase, mitochondrial (P28330; physiological direction left-to-right; experimental; PMID:17564966, PMID:21237683, PMID:32389575, PMID:8155643, PMID:8823175); ACADVL, Very long-chain acyl-CoA dehydrogenase, mitochondrial (P49748; physiological direction left-to-right; experimental; PMID:17564966, PMID:21237683, PMID:7668252, PMID:9461620, PMID:9599005, PMID:9839948, PMID:17374501); ACAD11, Acyl-CoA dehydrogenase family member 11 (Q709F0; physiological direction left-to-right; experimental; PMID:21237683); ACAD9, Complex I assembly factor ACAD9, mitochondrial (Q9H845; physiological direction left-to-right; experimental; PMID:12359260, PMID:16020546, PMID:17564966, PMID:21237683, PMID:24158852, PMID:40255280)
- Mus musculus (Mouse): Acadvl, Very long-chain specific acyl-CoA dehydrogenase, mitochondrial (P50544; physiological direction left-to-right; by similarity); Acadl, Long-chain specific acyl-CoA dehydrogenase, mitochondrial (P51174; physiological direction left-to-right; experimental; PMID:9861014); Acad11, Acyl-CoA dehydrogenase family member 11 (Q80XL6; physiological direction left-to-right; by similarity); Acad9, Complex I assembly factor ACAD9, mitochondrial (Q8JZN5; physiological direction left-to-right; by similarity)
- Mycobacterium tuberculosis (strain ATCC 25618 / H37Rv): fadE5, Broad-specificity linear acyl-CoA dehydrogenase FadE5 (O53666; experimental; PMID:32601219)
- Mycolicibacterium smegmatis (strain ATCC 700084 / mc(2)155) (Mycobacterium smegmatis): fadE5, Broad-specificity linear acyl-CoA dehydrogenase FadE5 (Q3L887; experimental; PMID:32601219)
- Rattus norvegicus (Rat): Acad9, Complex I assembly factor ACAD9, mitochondrial (B1WC61; physiological direction left-to-right; by similarity); Acad11, Acyl-CoA dehydrogenase family member 11 (B3DMA2; physiological direction left-to-right; by similarity); Acadl, Long-chain specific acyl-CoA dehydrogenase, mitochondrial (P15650; physiological direction left-to-right; experimental; PMID:15466478, PMID:3968063); Acadvl, Very long-chain specific acyl-CoA dehydrogenase, mitochondrial (P45953; physiological direction left-to-right; experimental; PMID:1730632, PMID:8034667)
- Bos taurus (Bovine): ACADVL, Very long-chain specific acyl-CoA dehydrogenase, mitochondrial (P48818; physiological direction left-to-right; by similarity)
- Drechslerella dactyloides (Nematode-trapping fungus) (Arthrobotrys dactyloides): Dda_0189, Acyl-CoA dehydrogenase Dda_0189 (A0AAD6J5T3; physiological direction left-to-right; by similarity)
- Escherichia coli (strain K12): fadE, Acyl-coenzyme A dehydrogenase (Q47146; curator inference; PMID:12057976)
- Escherichia coli O157:H7: fadE, Acyl-coenzyme A dehydrogenase (Q8X7R2; by similarity)
- Gallus gallus (Chicken): ACAD11, Acyl-CoA dehydrogenase family member 11 (Q5ZHT1; physiological direction left-to-right; by similarity)
- Macaca fascicularis (Crab-eating macaque) (Cynomolgus monkey): ACADL, Long-chain specific acyl-CoA dehydrogenase, mitochondrial (Q60HI0; physiological direction left-to-right; by similarity); ACADVL, Very long-chain specific acyl-CoA dehydrogenase, mitochondrial (Q8HXY7; physiological direction left-to-right; by similarity)
- Pongo abelii (Sumatran orangutan) (Pongo pygmaeus abelii): ACAD11, Acyl-CoA dehydrogenase family member 11 (Q5R778; physiological direction left-to-right; by similarity)
- Salmonella typhi: fadE, Acyl-coenzyme A dehydrogenase (Q8Z937; by similarity)
- Salmonella typhimurium (strain LT2 / SGSC1412 / ATCC 700720): fadE, Acyl-coenzyme A dehydrogenase (Q8ZRJ7; curator inference; PMID:10206693)
- Sus scrofa (Pig): ACADL, Long-chain specific acyl-CoA dehydrogenase, mitochondrial (P79274; physiological direction left-to-right; by similarity)
- Yersinia pestis: fadE, Acyl-coenzyme A dehydrogenase (Q8ZBY6; by similarity)

Literature: PMID:3968063, PMID:8155643, PMID:1015826
